A biochemical reaction

## Equation
Medicarpin + NADP+ + H2O <=> (-)-Vestitone + NADPH + H+

## Compounds
* H2O (C00001, H2O)
* NADPH (C00005, C21H30N7O17P3)
* NADP+ (C00006, C21H29N7O17P3)
* H+ (C00080, H)
* (-)-Vestitone (C00786, C16H14O5)
* Medicarpin (C10503, C16H14O4)

## Substrate-product pairs
* NADPH / NADP+ (RC00001)
* (-)-Vestitone / Medicarpin (RC01853)

This reaction is medicarpin:NADP+ 2'-oxidoreductase.
KEGG reaction R02915
